Increased Mortality leads to Decrease, Population growth rate
Key event relationship 2013, AOP-Wiki
Upstream event: Increased Mortality
Downstream event: Decrease, Population growth rate

Taxa (evidence): zebrafish (high), fathead minnow (high)
Life stages: All life stages (high)
Sex: Unspecific (moderate)

Part of:
- Acetylcholinesterase inhibition leading to acute mortality (AOP 16)
- Deiodinase 2 inhibition leading to increased mortality via reduced posterior swim bladder inflation (AOP 155)
- Deiodinase 2 inhibition leading to increased mortality via reduced anterior swim bladder inflation (AOP 156)
- Deiodinase 1 inhibition leading to increased mortality via reduced posterior swim bladder inflation (AOP 157)
- Deiodinase 1 inhibition leading to increased mortality via reduced anterior swim bladder inflation (AOP 158)
- Thyroperoxidase inhibition leading to increased mortality via reduced anterior swim bladder inflation (AOP 159)
- Acetylcholinesterase Inhibition leading to Acute Mortality via Impaired Coordination & Movement​ (AOP 312)
- Thyroperoxidase inhibition leading to altered visual function via altered retinal layer structure (AOP 363)
- Thyroperoxidase inhibition leading to altered visual function via decreased eye size (AOP 364)
- Thyroperoxidase inhibition leading to altered visual function via altered photoreceptor patterning (AOP 365)
- Inhibition of Fyna leading to increased mortality via decreased eye size (Microphthalmos) (AOP 399)
- GSK3beta inactivation leading to increased mortality via defects in developing inner ear (AOP 410)
- Estrogen receptor agonism leading to reduced survival and population growth due to renal failure (AOP 536)
- DBDPE-induced inhibition of mitochondrial complex Ⅰ leading to population decline via neurotoxicity and metabotoxicity. (AOP 564)

Description:
Increased mortality in the reproductive population may lead to a declining population. This depends on the excess mortality due to the applied stressor and the environmental parameters such as food availability and predation rate. Most fish species are r-strategist, meaning they produce a lot of offspring instead of investing in parental care. This results in natural high larval mortality causing only a small percentage of the larvae to survive to maturity. If the excess larval mortality due to a stressor is small, the population dynamics might result in constant population size. Should the larval excess be more significant, or last on the long-term, this will affect the population. To calculate the long-term persistence of the population, population dynamic models should be used.

Weight of evidence:
Survival rate is an obvious determinant of population size and is therefore included in population modeling (e.g., Miller et al., 2020).

Biological plausibility:
- Survival to reproductive maturity is a parameter of demographic significance. Assuming resource availability (i.e., food, habitat, etc.) is not limiting to the extant population, sufficient mortality in the reproductive population may ultimately lead to declining population trajectories.
- Under some conditions, reduced larval survival may be compensated by reduced predation and increased food availability, and therefore not result in population decline (Stige et al., 2019).

Empirical evidence:
- According to empirical data, combined with population dynamic models, feeding larvae are the crucial life stage in zebrafish (and other r-strategists) for the regulation of the population. (Schäfers et al., 1993)
- In fathead minnow, natural survival of early life stages has been found to be highly variable and influential on population growth (Miller and Ankley, 2004)
- Rearick et al. (2018) used data from behavioural assays linked to survival trials and applied a modelling approach to quantify changes in antipredator escape performance of larval fathead minnows in order to predict changes in population abundance. This work was done in the context of exposure to an environmental oestrogen. Exposed fish had delayed response times and slower escape speeds, and were more susceptible to predation. Population modelling showed that this can result in population decline.
- In the context of fishing and fisheries, ample evidence of a link between increased mortality and a decrease of population size has been given. Important insights can result from the investigation of optimum modes of fishing that allow for maintaining a population (Alekseeva and Rudenko, 2018). Jacobsen and Essington (2018) showed the impact of varying predation mortality on forage fish populations.
- Boreman (1997) reviewed methods for comparing the population-level effects of mortality in fish populations induced by pollution or fishing.

Uncertainties and inconsistencies:
- The extent to which larval mortality affects population size could depend on the fraction of surplus mortality compared to a natural situation.
- There are scenarios in which individual mortality may not lead to declining population size. These include instances where populations are limited by the availability of habitat and food resources, which can be replenished through immigration. Effects of mortality in the larvae can be compensated by reduced competition for resources (Stige et al., 2019).
- The direct impact of pesticides on migration behavior can be difficult to track in the field, and documentation of mortality during migration is likely underestimated (Eng 2017).

Quantitative understanding:
- Assuming other relevant demographic parameters are available, the effect of increased mortality rates on population status can be quantitatively predicted using standard population modeling approaches.
- Stage population matrix models (Caswell, 2000) simulate population growth rates based on age-specific parameters and can be adapted to a range of species (Pinceel et al., 2016). For zebrafish, individually based models (IBM) have been developed to link responses at the individual level to the population level (Beaudouin et al., 2015). However, authors agree that survival is one of the most uncertain parameters in the model and more research on the topic is needed.

Taxonomic applicability:
Taxonomic: All organisms must survive to reproductive age in order to reproduce and sustain populations. The additional considerations related to survival made above are applicable to other fish species in addition to zebrafish and fathead minnows with the same reproductive strategy (r-strategist as described in the theory of MaxArthur and Wilson (1967). The impact of reduced survival on population size is even greater for k-strategists that invest more energy in a lower number of offspring.
Life stage: Density dependent effects start to play a role in the larval stage of fish when free-feeding starts (Hazlerigg et al., 2014).
Sex: This linkage is independent of sex.

References:
Alekseeva SM, Rudenko AI. 2018. Modeling of optimum fishing population. Marine Intellectual Technologies. 3(4):142-146.
Beaudouin, R., Goussen, B., Piccini, B., Augustine, S., Devillers, J., Brion, F., Pery, A.R., 2015. An individual-based model of zebrafish population dynamics accounting for energy dynamics. PloS one 10, e0125841.
Boreman J. 1997. Methods for comparing the impacts of pollution and fishing on fish populations. Transactions of the American Fisheries Society. 126(3):506-513.
Caswell, H., 2000. Matrix population models. Sinauer Sunderland, MA, USA.
Eng, M.L., Stutchbury, B.J.M. & Morrissey, C.A. Imidacloprid and chlorpyrifos insecticides impair migratory ability in a seed-eating songbird. Sci Rep 7, 15176 (2017)
Hazlerigg, C.R., Lorenzen, K., Thorbek, P., Wheeler, J.R., Tyler, C.R., 2012. Density-dependent processes in the life history of fishes: evidence from laboratory populations of zebrafish Danio rerio. PLoS One 7, e37550.
Jacobsen NS, Essington TE. 2018. Natural mortality augments population fluctuations of forage fish. Fish and Fisheries. 19(5):791-797.
MacArthur, R., Wilson, E., 1967. The Theory of Island Biogeography. Princeton: Princeton Univ. Press. 203 p.
Miller, D.H., Ankley, G.T., 2004. Modeling impacts on populations: fathead minnow (Pimephales promelas) exposure to the endocrine disruptor 17β-trenbolone as a case study. Ecotoxicology and Environmental Safety 59, 1-9.
Miller, D.H., Clark, B.W., Nacci, D.E. 2020. A multidimensional density dependent matrix population model for assessing risk of stressors to fish populations. Ecotoxicology and environmental safety 201, 110786
Pinceel, T., Vanschoenwinkel, B., Brendonck, L., Buschke, F., 2016. Modelling the sensitivity of life history traits to climate change in a temporary pool crustacean. Scientific reports 6, 29451.
Rearick, D.C., Ward, J., Venturelli, P., Schoenfuss, H., 2018. Environmental oestrogens cause predation-induced population decline in a freshwater fish. Royal Society open science 5, 181065.
Schäfers, C., Oertel, D., Nagel, R., 1993. Effects of 3, 4-dichloroaniline on fish populations with differing strategies of reproduction. In: Braunbeck, T. , Hanke, W and Segner, H. (eds) Ecotoxicology and Ecophysiology, VCH, Weinheim, 133-146.
Stige, L.C., Rogers, L.A., Neuheimer, A.B., Hunsicker, M.E., Yaragina, N.A., Ottersen, G., Ciannelli, L., Langangen, Ø., Durant, J.M., 2019. Density‐and size‐dependent mortality in fish early life stages. Fish and Fisheries 20, 962-976.Hazlerigg, C.R.E., Tyler, C.R., Lorenzen, K., Wheeler, J.R., Thorbek, P., 2014. Population relevance of toxicant mediated changes in sex ratio in fish: An assessment using an individual-based zebrafish (Danio rerio) model. Ecological Modelling 280, 76-88.
Stige, L.C., Rogers, L.A., Neuheimer, A.B., Hunsicker, M.E., Yaragina, N.A., Ottersen, G., Ciannelli, L., Langangen, O., Durant, J.M., 2019. Density- and size-dependent mortality in fish early life stages. Fish and Fisheries 20, 962-976.